MNXR102301: 1-pyrroline-5-carboxylate dehydrogenase

Reaction: NADH + H(+) + L-glutamate = (S)-1-pyrroline-5-carboxylate + NAD(+) + 2 H2O
Mass and charge balanced.
Compounds:
- NADH (MNXM10; chebi:57945), C21H27N7O14P2, charge -2, SMILES NC(=O)C1=CN([C@@H]2O[C@H](COP(=O)([O-])OP(=O)([O-])OC[C@H]3O[C@@H](N4C=NC5=C4N=CN=C5N)[C@H](O)[C@@H]3O)[C@@H](O)[C@H]2O)C=CC1
- H(+) (MNXM1; mnx:PROTON), H, charge 1, SMILES [H+]
- L-glutamate (MNXM741173; chebi:29985), C5H8NO4, charge -1, SMILES [NH3+][C@@H](CCC(=O)[O-])C(=O)[O-]
- (S)-1-pyrroline-5-carboxylate (MNXM1105060; chebi:17388), C5H6NO2, charge -1, SMILES O=C([O-])[C@@H]1CCC=N1
- NAD(+) (MNXM8; chebi:57540), C21H26N7O14P2, charge -1, SMILES NC(=O)C1=CC=C[N+]([C@@H]2O[C@H](COP(=O)([O-])OP(=O)([O-])OC[C@H]3O[C@@H](N4C=NC5=C4N=CN=C5N)[C@H](O)[C@@H]3O)[C@@H](O)[C@H]2O)=C1
- H2O (WATER; mnx:WATER), H2O, charge 0, SMILES [H]O[H]
EC numbers: 1.2.1.3 (aldehyde dehydrogenase (NAD(+))); 1.2.1.88 (L-glutamate gamma-semialdehyde dehydrogenase); 1.5.1.12 (Transferred entry: 1.2.1.88)

The same reaction in each source database:
- BiGG P5CD (1-pyrroline-5-carboxylate dehydrogenase): L-Glutamate + H+ + Nicotinamide adenine dinucleotide - reduced = 1-Pyrroline-5-carboxylate + 2 H2O H2O + Nicotinamide adenine dinucleotide
- BiGG P5CDm (1 pyrroline 5 carboxylate dehydrogenase mitochondrial): L-Glutamate + H+ + Nicotinamide adenine dinucleotide - reduced = 1-Pyrroline-5-carboxylate + 2 H2O H2O + Nicotinamide adenine dinucleotide
- KEGG R00707 ((S)-1-pyrroline-5-carboxylate:NAD+ oxidoreductase): (S)-1-Pyrroline-5-carboxylate + NAD+ + 2 H2O <=> L-Glutamate + NADH + H+
- Rhea 16417: (S)-1-pyrroline-5-carboxylate + NAD(+) + 2 H2O = L-glutamate + NADH + H(+)
- SABIO-RK 1083: NAD+ + 2 H2O + (S)-1-Pyrroline-5-carboxylate = NADH + H+ + L-Glutamate
- SABIO-RK 15086: NAD+ + 2 H2O + 3,4-Dihydro-2H-Pyrrole-2-carboxylate = NADH + H+ + L-Glutamate
- ModelSEED rxn00503 ((S)-1-pyrroline-5-carboxylate:NAD+ oxidoreductase; 1-pyrroline-5-carboxylate dehydrogenase; 1-pyrroline-5-carboxylatedehydrogenase; Hypothetical enzyme; L-1-Pyrroline-5-carboxylate:NAD+ oxidoreductase; R00707): 2 H2O + NAD + 1-Pyrroline-5-carboxylate = NADH + L-Glutamate + H+
- ModelSEED rxn20649 (1-pyrroline-5-carboxylate dehydrogenase; (S)-1-pyrroline-5-carboxylate:NAD+ oxidoreductase; 1-pyrroline-5-carboxylatedehydrogenase; Hypothetical enzyme; L-1-Pyrroline-5-carboxylate:NAD+ oxidoreductase; PYRROLINECARBDEHYDROG-RXN.m): 2 H2O + NAD + 1-Pyrroline-5-carboxylate = NADH + L-Glutamate + H+
- ModelSEED rxn32901 (1-pyrroline-5-carboxylate dehydrogenase; (S)-1-pyrroline-5-carboxylate:NAD+ oxidoreductase; 1-pyrroline-5-carboxylatedehydrogenase; Hypothetical enzyme; L-1-Pyrroline-5-carboxylate:NAD+ oxidoreductase; rxn547_p): 2 H2O + NAD + 1-Pyrroline-5-carboxylate = NADH + L-Glutamate + H+
- VMH P5CD: 2 Water + Nicotinamide adenine dinucleotide + 1-Pyrroline-5-carboxylate => h + Nicotinamide adenine dinucleotide - reduced + L-glutamate
- VMH P5CDm: 2 Water + Nicotinamide adenine dinucleotide + 1-Pyrroline-5-carboxylate => h + Nicotinamide adenine dinucleotide - reduced + L-glutamate
